MNXR207032: reaction in the MetaNetX namespace

Reaction: Tryptophanyl-Methionyl-Valine (MNXM1560786) + 2 H2O (WATER) = L-valine (MNXM199) + L-methionine (MNXM738804) + L-tryptophan (MNXM741553)
Mass and charge balanced.
Compounds:
- Tryptophanyl-Methionyl-Valine (MNXM1560786; vmhM:trpmetval), C21H30N4O4S, charge 0, SMILES CSCCC(N=C(O)C(N)CC1=CNC2=CC=CC=C12)C(O)=NC(C(=O)O)C(C)C
- H2O (WATER; mnx:WATER), H2O, charge 0, SMILES [H]O[H]
- L-valine (MNXM199; chebi:57762), C5H11NO2, charge 0, SMILES CC(C)[C@H]([NH3+])C(=O)[O-]
- L-methionine (MNXM738804; chebi:57844), C5H11NO2S, charge 0, SMILES CSCC[C@H]([NH3+])C(=O)[O-]
- L-tryptophan (MNXM741553; chebi:57912), C11H12N2O2, charge 0, SMILES [NH3+][C@@H](CC1=CNC2=C1C=CC=C2)C(=O)[O-]

The same reaction in each source database:
- VMH TRPMETVALr: 2 Water + Tryptophanyl-Methionyl-Valine => L-methionine + L-tryptophan + L-valine
